One subsystem of OptFlux repository model iOD907, a genome-scale metabolic model of Kluyveromyces lactis NRRL Y-1140: 2 reactions and 2 genes.

1. R02536 C3 (Phenylacetaldehyde+NAD++H2O<=>Phenylaceticacid+NADH+H+), EC 1.2.1.39, 1.2.1.5
   C00001 H2O + C00003 NAD+ + C00601 Phenylacetaldehyde <=> C00004 NADH + C00080 H+ + C07086_Phenylacetic acid_C8H8O2  (cytoplasmic)
   Genes: ALD4_KLULA_KLLA0F00440g or ALD5_KLULA_KLLA0C07777g

2. R02536 C4 (Phenylacetaldehyde+NAD++H2O<=>Phenylaceticacid+NADH+H+), EC 1.2.1.5
   C00001 H2O + C00003 NAD+ + C00601 Phenylacetaldehyde <=> C00004 NADH + C00080 H+ + C07086_Phenylacetic acid_C8H8O2  (mitochondrial)
   Genes: ALD4_KLULA_KLLA0F00440g or ALD5_KLULA_KLLA0C07777g

Genes: ALD4_KLULA_KLLA0F00440g, ALD5_KLULA_KLLA0C07777g

Subsystem: Phenylalanine metabolism and Styrene degradation